Cwh43 mouse PMID:34380733
Organism: Mus musculus
Type: Gene Ontology causal activity model
Gene products: Cwh43

Activities:
1. activity of Cwh43 [mutant phenotype: PMID 34380733]
   is causally upstream of or within protein N-linked glycosylation [mutant phenotype: PMID 34380733]
2. activity of Cwh43 [mutant phenotype: PMID 34380733]
   is causally upstream of or within protein targeting to membrane [mutant phenotype: PMID 34380733]
3. activity of Cwh43 [mutant phenotype: PMID 34380733]
   is causally upstream of or within membrane protein proteolysis [mutant phenotype: PMID 34380733]
4. activity of Cwh43 [mutant phenotype: PMID 34380733]
   is causally upstream of or within peptide secretion [mutant phenotype: PMID 34380733]
5. activity of Cwh43 [mutant phenotype: PMID 34380733]
   is causally upstream of or within regulation of protein localization to nucleus [mutant phenotype: PMID 34380733]
6. activity of Cwh43 [direct assay: PMID 34380733]
   occurs in: brain [PMID 34380733]
7. activity of Cwh43 [mutant phenotype: PMID 34380733]
   is causally upstream of or within regulation of intracellular signal transduction [mutant phenotype: PMID 34380733]